MNXR117875: octanoyl:GcvH transferase

Reaction: H(+) + a soluble [acyl-carrier protein] + a [glycine-cleavage complex H protein] N6-octanoyl-L-lysine = O-(S-octanoylpantetheine-4'-phosphoryl)-L-serine residue + [glycine cleavage system lipoyl-carrier protein]-L-lysine
Mass and charge balanced.
EC numbers: 2.3.1.181 (lipoyl(octanoyl) transferase)

The same reaction in each source database:
- MetaCyc RXN-13037 (octanoyl:GcvH transferase): an octanoyl-[acp] + [glycine cleavage system lipoyl-carrier protein]-L-lysine => a [glycine-cleavage complex H protein] N6-octanoyl-L-lysine + a soluble [acyl-carrier protein] + H+
